MNXR173160: CTP:N-acetylneuraminate cytidylyltransferase

Reaction: CTP (MNXM1103718) + N-acetyl-alpha-neuraminate (MNXM1106048) = CMP-N-acetyl-beta-neuraminate (MNXM1103953) + diphosphate (MNXM11)
Mass and charge balanced.
EC numbers: 2.7.7.43 (N-acylneuraminate cytidylyltransferase)

The same reaction in each source database:
- ModelSEED rxn15145 (CTP:N-acetylneuraminate cytidylyltransferase; R01117): CTP + N-Acetyl-alpha-neuraminate = PPi + H+ + CMP-N-acetylneuraminate
